Curated model of A. baumannii AB5075 (BioModels MODEL2406250009): One carbon pool by folate
Organism: Acinetobacter baumannii AB5075
17 reactions and 15 genes.
The model assigns no subsystems; reactions are grouped by the KEGG pathway of their KEGG reaction, so a group may be only a fragment of its pathway.

1. Folate reductase, EC 1.5.1.3
   NADPH + Folate -> 7,8-Dihydrofolate + NADP+  (cytosol)
   Genes: ABUW_3421 or ABUW_4050
   Rhea 31103, 31104; KEGG R02236; MetaNetX MNXR97400

2. Dihydrofolate reductase, EC 1.5.1.3
   7,8-Dihydrofolate + H+ + NADPH <-> NADP+ + 5,6,7,8-Tetrahydrofolate  (cytosol)
   Genes: ABUW_3421 or ABUW_4050
   Rhea 15009, 15010; KEGG R00939; MetaNetX MNXR97401

3. Phosphoribosylaminoimidazolecarboxamide formyltransferase, EC 2.1.2.3
   10-Formyltetrahydrofolate + 5-Amino-1-(5-Phospho-D-ribosyl)imidazole-4-carboxamide <-> 5-Formamido-1-(5-phospho-D-ribosyl)imidazole-4-carboxamide + 5,6,7,8-Tetrahydrofolate  (cytosol)
   Genes: ABUW_1532
   Rhea 22192, 22193; KEGG R04560; MetaNetX MNXR95639

4. Formate-tetrahydrofolate ligase, EC 6.3.4.3
   ATP + Formate + 5,6,7,8-Tetrahydrofolate -> 10-Formyltetrahydrofolate + ADP + Phosphate  (cytosol)
   Rhea 20221, 20222; KEGG R00943; MetaNetX MNXR99672

5. Formyltetrahydrofolate deformylase, EC 3.5.1.10
   10-Formyltetrahydrofolate + H2O -> Formate + H+ + 5,6,7,8-Tetrahydrofolate  (cytosol)
   Genes: ABUW_3427
   Rhea 19833, 19834; KEGG R00944; MetaNetX MNXR99669

6. Phosphoribosylglycinamide formyltransferase, EC 2.1.2.2
   10-Formyltetrahydrofolate + N1-(5-Phospho-D-ribosyl)glycinamide <-> N2-Formyl-N1-(5-phospho-D-ribosyl)glycinamide + H+ + 5,6,7,8-Tetrahydrofolate  (cytosol)
   Genes: ABUW_0980
   Rhea 15053, 15054; KEGG R04325; MetaNetX MNXR99623

7. Glycine cleavage complex, EC 2.1.2.10
   5,6,7,8-Tetrahydrofolate + S Aminomethyldihydrolipoylprotein -> 5,10-Methylenetetrahydrofolate + Ammonium + Dihydrolipolprotein  (cytosol)
   Genes: ABUW_2283
   KEGG R04125; MetaNetX MNXR100068

8. Glycine hydroxymethyltransferase, reversible, EC 2.1.2.1
   L-Serine + 5,6,7,8-Tetrahydrofolate <-> Glycine + H2O + 5,10-Methylenetetrahydrofolate  (cytosol)
   Genes: ABUW_1333
   Rhea 15481, 15482; KEGG R00945; MetaNetX MNXR100142

9. Methylenetetrahydrofolate dehydrogenase (NADP), EC 1.5.1.5
   5,10-Methylenetetrahydrofolate + NADP+ <-> 5,10-Methenyltetrahydrofolate + NADPH  (cytosol)
   Genes: ABUW_0907
   Rhea 22812, 22813; KEGG R01220; MetaNetX MNXR101749

10. Methenyltetrahydrofolate cyclohydrolase, EC 3.5.4.9, 1.5.1.15
   H2O + 5,10-Methenyltetrahydrofolate <-> 10-Formyltetrahydrofolate + H+  (cytosol)
   Genes: ABUW_0907
   Rhea 23700, 23701; KEGG R01655; MetaNetX MNXR101748

11. Tetrahydrofolate aminomethyltransferase, EC 2.1.2.10
   H2O + 5,10-Methenyltetrahydrofolate -> 5-Formyltetrahydrofolate + H+  (cytosol)
   Genes: ABUW_1333
   Rhea 34767, 34768; KEGG R02300; MetaNetX MNXR99614

12. Aminomethyltransferase, EC 2.1.2.10
   5-Formyltetrahydrofolate + H+ -> H2O + 5,10-Methenyltetrahydrofolate  (cytosol)
   Genes: ABUW_2863
   Rhea 34767, 34768; KEGG R02300; MetaNetX MNXR99614

13. Methylenetetrahydrofolate dehydrogenase  NAD, EC 1.5.1.15
   5,10-Methylenetetrahydrofolate + NAD+ -> 5,10-Methenyltetrahydrofolate + NADH  (cytosol)
   Genes: ABUW_1967
   Rhea 22892, 22893; KEGG R01218; MetaNetX MNXR101750

14. 5 10 methylenetetrahydrofolatereductase  NADPH, EC 1.5.1.20
   2 H+ + 5,10-Methylenetetrahydrofolate + NADPH -> 5-Methyltetrahydrofolate + NADP+  (cytosol)
   Genes: ABUW_1223 or ABUW_1945
   Rhea 19817, 19818; KEGG R01224; MetaNetX MNXR101752

15. Methionine synthase, EC 2.1.1.13
   5-Methyltetrahydrofolate + L-Homocysteine -> H+ + L-Methionine + 5,6,7,8-Tetrahydrofolate  (cytosol)
   Genes: ABUW_2926
   Rhea 11172, 11173; KEGG R00946; MetaNetX MNXR101481

16. Methionine synthase, EC 2.1.1.13
   5-Methyltetrahydrofolate + L-Homocysteine -> L-Methionine + 5,6,7,8-Tetrahydrofolate  (cytosol)
   Genes: ABUW_2926
   Rhea 11172, 11173; KEGG R00946; MetaNetX MNXR101481

17. Thymidylate synthase, EC 2.1.1.45
   DUMP + 5,10-Methylenetetrahydrofolate -> 7,8-Dihydrofolate + DTMP  (cytosol)
   Genes: ABUW_0662 or ABUW_3420
   Rhea 12104, 12105; KEGG R02101; MetaNetX MNXR104889